Organism: Pseudomonas putida (strain ATCC 47054 / DSM 6125 / CFBP 8728 / NCIMB 11950 / KT2440)

Sub-pathway: phosphatidylethanolamine from CDP-diacylglycerol
Step 2 of 2: Phosphatidylserine decarboxylase proenzyme, gene psd (PP_4908), UniProt Q88DB9, EC 4.1.1.65
  a 1,2-diacyl-sn-glycero-3-phospho-L-serine + H(+) = a 1,2-diacyl-sn-glycero-3-phosphoethanolamine + CO2 [RHEA:20828]
  Cofactors: pyruvate
  Location: Cell membrane; Peripheral membrane protein
  Evidence for the pathway: by sequence model

Pathway: phosphatidylethanolamine biosynthesis (phospholipid metabolism) in Pseudomonas putida (strain ATCC 47054 / DSM 6125 / CFBP 8728 / NCIMB 11950 / KT2440).
